Bursting, Chaos and Birhythmicity Originating from Self-modulation of the Inositol 1,4,5-triphosphate Signal in a Model for Intracellular Ca2+ Oscillations (CellML model, repository biosimulations/biosimulations-physiome)

Publication: PMID 17883229

This model has been built with the differential expressions of Houart's 1999 paper for various types of intracellular Ca2+ oscillations bassed on self-modulation of the Inositol 1,4,5-triphosphate signal. The model is a 1.1 modification of the orignal 1.0 model; it uses imports that are reusable in defining equations in the model. The parameter values for this model are different for different types of intracellular Ca2+ oscillations. The parameter values used for this particular model were taken from Figure 2 on page 513 and reproduces the corresponding curves. Parameter values from pages 515 and 520 may be changed to reflect curves for Bursting, Chaos, Quasiperiodicity and Birhythmicity. The initial conditions have been set after allowing the model to run for approximately 5 minutes until steady state. This file is known to run in OpenCell only.
We investigate the various types of complex Ca2+ oscillations which can arise in a model based on the mechanism of Ca2+-induced Ca2+ release (CICR), that takes into account the Ca2+-stimulated degradation of inositol 1,4,5-trisphosphate (InsP3) by a 3-kinase. This model was previously proposed in the course of an investigation of plausible mechanisms capable of generating complex Ca2+ oscillations. Besides simple periodic behavior, this model for cytosolic Ca2+ oscillations in nonexcitable cells shows complex oscillatory phenomena like bursting or chaos. We show that the model also admits a coexistence between two stable regimes of sustained oscillations (birhythmicity). The occurrence of these various modes of oscillatory behavior is analysed by means of bifurcation diagrams. Complex oscillations are characterized by means of Poincare sections, power spectra and Lyapounov exponents. The results point to the role of self-modulation of the InsP3 signal by 3-kinase as a possible source for complex temporal patterns in Ca2+ signaling.
Bursting, Chaos and Birhythmicity Originating from Self-modulation of the Inositol 1,4,5-triphosphate Signal in a Model for Intracellular Ca2+ Oscillations, Houart G, Dupont G, Goldbeter A, 1999, Bulletin of Mathematical Biology , 61, 507-530 PubMed ID: 17883229

Component Vin
  values: V_0 = 2 micromolar per minute, V_1 = 2 micromolar per minute, beta = 0.6
  V_in = V_0 + V_1 * beta
Component V2
  values: V_M2 = 6 micromolar per minute, K_2 = 0.1 micromolar, zero = 0 micromolar, one_dm = 1, one_mm = 1 micromolar, two = 2
Component V3
  values: V_M3 = 20 micromolar per minute, K_Z = 0.5 micromolar, K_A = 0.2 micromolar, K_Y = 0.2 micromolar, m = 2, two = 2, four = 4
Component V5
  values: V_M5 = 5 micromolar per minute, K_5 = 1 micromolar, K_d = 0.4 micromolar, p = 2, n = 4, zero = 0 micromolar, one_dm = 1, one_mm = 1 micromolar
Component cytosol
  values: k = 10 per minute, k_f = 1 per minute, Z = 0.15 micromolar
  d(Z)/dtime = V_in - V_2 + V_3 + k_f * Y - k * Z
Component internal_pool
  values: Y_init = 1 micromolar, one = 1
Component InsP3_conc
  values: epsilon = 0.1 per minute, V_4 = 2 micromolar per minute, A_init = 0.42 micromolar